Hatching enabled by vtg1 and vtg3 Drer
GO-CAM causal activity model. Organism: Danio rerio.
Gene products: vtg1, vtg3

Activities:
1. activity of vtg3 [mutant phenotype: PMID 31380595]
   is causally upstream of or within positive regulation of fertilization [mutant phenotype: PMID 31380595]
2. activity of vtg3 [mutant phenotype: PMID 31380595]
   is causally upstream of or within hatching [mutant phenotype: PMID 31380595]
3. activity of vtg1 [mutant phenotype: PMID 31380595]
   is causally upstream of or within hatching [mutant phenotype: PMID 31380595]